Complex: AMPK complex, alpha2-beta2-gamma2 variant
Organism: Mus musculus
Complex Portal accession: CPX-5859
Also called: AMPK complex; AMP-activated protein kinase complex
Assembly: Heterotrimer

Energy sensor serine/threonine kinase that plays a key role in regulating cellular energy metabolism. Energy stress manifests as a drop in the ratio of adenosine triphosphate (ATP) to AMP/ADP, which activates AMPK's kinase activity, allowing it to upregulate ATP-generating catabolic pathways and to reduce energy-consuming catabolic pathways and cellular programs: inhibits protein, carbohydrate and lipid biosynthesis, as well as cell growth and proliferation. AMPK acts via direct phosphorylation of metabolic enzymes, and by longer-term effects via phosphorylation of transcription regulators.

Properties: Heterotrimer consisting of a catalytic alpha-subunit (Prkaa1 or Prkaa2), a scaffolding beta-subunit (Prkab1 or Prkab2) and a regulatory gamma-subunit (Prkag1, Prkag2 or Prkag3) subunits. The beta scaffolding subunit mediates AMPK assembly by bridging alpha and gamma subunits. Alterations in AMP/ATP ratio are sensed by the gamma subunit through four cystathionine beta-synthase (CBS) motifs forming three AMP binding sites, two of which are exchangeable with ATP. The alpha catalytic subunit contains an N-terminal Ser/Thr kinase domain (KD), a putative autoinhibitory domain (AID) and a C-terminal region required for beta subunit binding. AMPK is activated (approximately 1000-fold) via phosphorylation of a conserved threonine in the activation loop of the KD by upstream protein kinases. Binding of AMP to the non-catalytic gamma subunit results in allosteric activation, inducing phosphorylation on Thr-172 of the alpha subunit.

Gene Ontology: AMP-activated protein kinase activity (GO:0004679); ATP binding (GO:0005524); nucleotide-activated protein kinase complex (GO:0031588); AMP binding (GO:0016208)

Components:
Prkab2 (5'-AMP-activated protein kinase subunit beta-2, UniProt Q6PAM0), 1 copy
Prkaa2 (5'-AMP-activated protein kinase catalytic subunit alpha-2, UniProt Q8BRK8), 1 copy
Prkag2 (5'-AMP-activated protein kinase subunit gamma-2, UniProt Q91WG5), 1 copy

EC: 2.7.11.1
Rhea reactions: RHEA:46608
ChEMBL targets: CHEMBL4106158
Evidence: biological system reconstruction evidence based on homology evidence used in manual assertion (ECO:0005610)
References: PMID 25412657, PMID 30423971